Vitamin C metabolism in Homo sapiens
Subsystem of Recon3D, a genome-scale metabolic model of Homo sapiens, version 3.01. It holds 16 reactions and 13 genes.

- 2 H2O + NAD+ + D-Glucurono-6,3-Lactone => 3 H+ + NADH + D-Glucarate in the mitochondrion. D-Glucuronolactone:NAD+ Oxidoreductase, Mitochondrial (EC 1.2.1.3), encoded by ALDH4A1 or ALDH2 or ALDH4A1 or ALDH1B1. PMID 3779687.
- H+ + L-Gulonate <=> H2O + L-Gulono-1,4-Lactone in the endoplasmic reticulum. Gluconolactonase, Endoplasmic Reticulum (EC 3.1.1.17), no gene assigned. PMID 9296457.
- NADP+ + L-Gulono-1,4-Lactone <=> H+ + NADPH + D-Glucurono-6,3-Lactone in the cytosol. Glucuronolactone Reductase (EC 1.1.1.20), no gene assigned.
- 2 H2O + NAD+ + D-Glucurono-6,3-Lactone => 3 H+ + NADH + D-Glucarate in the cytosol. D-Glucuronolactone:NAD+ Oxidoreductase (EC 1.2.1.5), encoded by ALDH9A1 or ALDH1A3 or ALDH3A2 or ALDH1A2 or ALDH3A1 or ALDH1A2 or ALDH1A1 or ALDH3B1 or ALDH1A2 or ALDH3B2. PMID 3779687.
- H+ + D-Glucuronate <=> H2O + D-Glucurono-6,3-Lactone in the endoplasmic reticulum. Uronolactonase, Endoplasmic Reticulum (EC 3.1.1.19), no gene assigned. PMID 13587494.
- 3 H+ + L-Ascorbate + 2 Superoxide => 2 Hydrogen Peroxide + Dehydroascorbide in the cytosol. Ascorbic Acid Oxidase, no gene assigned.
- H2O + Dehydroascorbide => H+ + (4R,5S)-4,5,6-Trihydroxy-2,3-Dioxohexanoate in the cytosol. L-Dehydroascorbate Lactonohydrolase (EC 3.1.1.17), no gene assigned. PMID 9296457.
- H2O + (4R,5S)-4,5,6-Trihydroxy-2,3-Dioxohexanoate => CO2 + L-Lyxonate in the cytosol. 2, 3-Dioxo-L-Gulonate Decarboxylase (L-Lyxonate-Forming) (EC 4.1.1.-), no gene assigned. PMID 9296457. EC-4.1.1.- NCD
- H2O + (4R,5S)-4,5,6-Trihydroxy-2,3-Dioxohexanoate => CO2 + L-Xylonate in the cytosol. 2, 3-Dioxo-L-Gulonate Decarboxylase (L-Xylonate-Forming) (EC 4.1.1.-), no gene assigned. PMID 9296457. EC-4.1.1.- NCD
- Hydrogen Peroxide + (4R,5S)-4,5,6-Trihydroxy-2,3-Dioxohexanoate => 2 H+ + Oxalate + L-Threonate in the cytosol. 2, 3-Dioxo-L-Gulonate:Hydrogen Peroxide Oxireductase, no gene assigned. PMID 10727845, 9296457.
- H2O + (4R,5S)-4,5,6-Trihydroxy-2,3-Dioxohexanoate => H+ + Oxalate + L-Erythrulose in the cytosol. 2, 3-Dioxo-L-Gulonate:Hydrogen Peroxide Oxireductase, no gene assigned. PMID 10727845.
- NADPH + Dehydroascorbide => NADP+ + L-Ascorbate in the cytosol. Dehydroascorbate Reductase (EC 1.6.5.4), encoded by GLRX or GLRX2 or GLRX2. PMID 11297543.
- L-Ascorbate + Alpha-Tocotrienoxyl Radical <=> Alpha-Tocotrienol + Monodehydroascorbate in the cytosol. RE2897C, no gene assigned. PMID 11160563.
- Monodehydroascorbate => Dehydroascorbide in the cytosol. RE2898C (EC 1.1.1.188), no gene assigned. PMID 11160563.
- Dehydroascorbide + 2 Reduced Glutathione => H+ + L-Ascorbate + Glutathione Disulfide (Oxidized Glutathione) in the cytosol. Glutathione Dehydrogenase (Dehydroascorbate Reductase) (EC 1.8.5.1), no gene assigned. PMID 15970797, 16399380. NCD. activity catalyzed by GSTO2-2
- Dehydroascorbide + Dihydrolipoate <=> L-Ascorbate + Lipoate in the cytosol. RE2899 (EC 3.5.2.5), no gene assigned. PMID 11160563.